Causal activity model. Organism: Mus musculus.

1. activity of n-TUtca2 [PMID 26644468]
   is causally upstream of or within response to nematode [PMID 26644468]
2. activity of n-TUtca2 [PMID 26644468]
   is causally upstream of or within gene expression [PMID 26644468]
3. activity of Arg1 [PMID 26644468]
   is causally upstream of or within response to selenium ion [PMID 26644468]
4. activity of Chil3 [PMID 26644468]
   is causally upstream of or within response to selenium ion [PMID 26644468]
5. activity of Retnla [PMID 26644468]
   is causally upstream of or within response to selenium ion [PMID 26644468]
6. activity of Arg1 [PMID 26644468]
   is causally upstream of or within response to nematode [PMID 26644468]
7. activity of Retnla [PMID 26644468]
   is causally upstream of or within response to nematode [PMID 26644468]
8. activity of Chil3 [PMID 26644468]
   is causally upstream of or within response to nematode [PMID 26644468]
9. activity of Ptgs2 [PMID 26644468]
   is causally upstream of or within response to nematode [PMID 26644468]
10. activity of Hpgds [PMID 26644468]
   is causally upstream of or within response to nematode [PMID 26644468]
11. activity of Ptgs2 [PMID 26644468]
   is causally upstream of or within response to selenium ion [PMID 26644468]
12. activity of Hpgds [PMID 26644468]
   is causally upstream of or within response to selenium ion [PMID 26644468]
13. activity of Il4 [PMID 26644468]
   is causally upstream of or within response to selenium ion [PMID 26644468]
14. activity of Il4 [PMID 26644468]
   is causally upstream of or within response to nematode [PMID 26644468]
15. activity of Il13 [PMID 26644468]
   is causally upstream of or within response to selenium ion [PMID 26644468]
16. activity of Il13 [PMID 26644468]
   is causally upstream of or within response to nematode [PMID 26644468]

Gene products: Arg1, Chil3, Hpgds, Il13, Il4, Ptgs2, Retnla, n-TUtca2

Model: n-TUtca2, Il4, Il13, Arg1, Chil3, Retnia, Ptgs2, Hpgds mouse PMID:26644468